Pcdhga1 (MGI:MGI:1935212)
GO-CAM causal activity model. Organism: Mus musculus.

Annotated activities:
- Pcdhga1 has protein binding; input Pcdha4 [physical interaction: PMID 15347688]
- Pcdhga1 has protein binding; input Pcdha7 [physical interaction: PMID 15347688]
Other statements:
- Pcdhga1 (located in membrane) [direct assay: PMID 15347688]